Pathway figure: Signaling pathways between palmitate and TNFA for CCL2 production
Paper: The Synergy between Palmitate and TNF-α for CCL2 Production Is Dependent on the TRIF/IRF3 Pathway: Implications for Metabolic Inflammation. Rasheed Ahmad, et al. J Immunol. 2018 May 15;200(10):3599-3611. PMC5937214, FIGURE 7
Candidate Homo sapiens genes, from OCR of the figure and alias matching: TLR4, CPZ, MYD88, IRAK1, TRAF6, TRAF2, IRF3, CCL2

Caption: Schematic illustration of signaling pathways underlying the synergy between palmitate and TNF-α for CCL2 production. The pathway highlighted with red arrows represents the predominant mechanism of this synergistic response induced by palmitate. CPZ may inhibit TLR4 internalization and suppress synergy between palmitate/TNF-α for production of CCL2.
